RHEA:55948: D-alanine + A + H2O = pyruvate + AH2 + NH4(+)

Participants:
- D-alanine [D-alanine zwitterion]: CHEBI:57416; formula C3H7NO2, charge 0; SMILES C[C@@H]([NH3+])C(=O)[O-]
- A [hydrogen acceptor]: CHEBI:13193; formula R, charge 0; SMILES *
- H2O [water]: CHEBI:15377; formula H2O, charge 0; SMILES O
- pyruvate: CHEBI:15361; formula C3H3O3, charge -1; SMILES CC(=O)C(=O)[O-]
- AH2 [hydrogen donor]: CHEBI:17499; formula H2R, charge 0; SMILES [H]*[H]
- NH4(+) [ammonium]: CHEBI:28938; formula H4N, charge 1; SMILES [NH4+]
Reaction SMILES (left to right): C[C@@H]([NH3+])C(=O)[O-].*.[H]O[H]>>CC(=O)C(=O)[O-].[H]*[H].[H][N+]([H])([H])[H]
Status: approved, chemically balanced.
Gene Ontology function: GO:0008718 D-amino-acid dehydrogenase activity
Specific form of: a D-alpha-amino acid + A + H2O = a 2-oxocarboxylate + AH2 + NH4(+) (RHEA:18125)
General form of 1 reaction(s):
- a ubiquinone + D-alanine + H2O = a ubiquinol + pyruvate + NH4(+) (RHEA:30091)

Literature: PMID:13292, PMID:7906689, PMID:21378189
